PCL6-PHO85 kinase complex
Organism: Saccharomyces cerevisiae S288C
Complex Portal accession: CPX-1689
Assembly: Heterodimer

Cyclin-dependent protein kinase which phosphorylates and inactivates GLC8 (P41818), which then modulates GLC7 type-1 protein phosphatase (P38229), thus controlling glycogen phosphorylase and glycogen synthase activities in response to nutrient availability.

Gene Ontology: regulation of glycogen biosynthetic process (GO:0005979); cyclin-dependent protein kinase holoenzyme complex (GO:0000307); cyclin-dependent protein serine/threonine kinase activity (GO:0004693)

Components:
- PHO85 (Cyclin-dependent protein kinase PHO85, UniProt P17157), 1 copy
- PCL6 (PHO85 cyclin-6, UniProt P40038), 1 copy

EC: 2.7.11.22
Rhea reactions: RHEA:17989, RHEA:46608
Evidence: physical interaction evidence used in manual assertion (ECO:0000353); intact:EBI-1150924